MNXR163955: reaction in the MetaNetX namespace

Reaction: a reduced flavin (MNXM728238) + O2 (MNXM735438) + (+)-7-epi-12-oxojasmonoyl-L-isoleucine (MNXM818386) = an oxidized flavin (MNXM729100) + (+)-7-epi-12-hydroxy-12-oxojasmonoyl-L-isoleucine (MNXM818387) + H2O (WATER)
Not balanced or not checked.
Compounds:
- a reduced flavin (MNXM728238; chebi:62787), C12H11N4O2*, charge 0, SMILES [*]N1C2=CC(C)=C(C)C=C2NC2=C1NC(=O)NC2=O
- O2 (MNXM735438; chebi:15379), O2, charge 0, SMILES O=O
- (+)-7-epi-12-oxojasmonoyl-L-isoleucine (MNXM818386; metacycM:CPD-19811), C18H26NO5, charge -1, SMILES CC[C@H](C)[C@H](NC(=O)C[C@H]1CCC(=O)[C@H]1C/C=C\CC=O)C(=O)[O-]
- an oxidized flavin (MNXM729100; chebi:60531), C12H8N4O2*, charge -1, SMILES [*]N1C2=CC(C)=C(C)C=C2N=C2C(=O)[N-]C(=O)N=C21
- (+)-7-epi-12-hydroxy-12-oxojasmonoyl-L-isoleucine (MNXM818387; metacycM:CPD-19812), C18H25NO6, charge -2, SMILES CC[C@H](C)[C@H](NC(=O)C[C@H]1CCC(=O)[C@H]1C/C=C\CC(=O)[O-])C(=O)[O-]
- H2O (WATER; mnx:WATER), H2O, charge 0, SMILES [H]O[H]

The same reaction in each source database:
- MetaCyc RXN-18480: (+)-7-epi-12-oxojasmonoyl-L-isoleucine + a reduced [NADPH-hemoprotein reductase] + dioxygen => (+)-7-epi-12-hydroxy-12-oxojasmonoyl-L-isoleucine + H2O + an oxidized [NADPH-hemoprotein reductase] + H+
